Phosphomannomutase 2 (gene PMM2, UniProt O15305, HMDBP01606, locus 16p13); also called PMM 2

Organism: Homo sapiens
Type: enzyme
EC: 5.4.2.8
Location: Cytoplasm
General function: Involved in catalytic activity
Specific function: Involved in the synthesis of the GDP-mannose and dolichol-phosphate-mannose required for a number of critical mannosyl transfer reactions (By similarity).
Domains: PMM (PF03332)

Reactions:
D-Mannose 1-phosphate = Mannose 6-phosphate (experimental data)
Mannose 6-phosphate = D-Mannose 1-phosphate (experimental data; R01818)

Associated metabolites:
D-Mannose 1-phosphate; Mannose 6-phosphate; alpha-D-Glucose 1,6-bisphosphate

Pathways:
Amino sugar and nucleotide sugar metabolism (map00520); Fructose and mannose metabolism (map00051); GDP-alpha-D-mannose biosynthesis

Gene Ontology:
Biological process: dolichol-linked oligosaccharide biosynthetic process; post-translational protein modification; protein N-linked glycosylation via asparagine; GDP-mannose biosynthetic process; mannose biosynthetic process
Cellular component: cytosol; neuronal cell body
Component: cell part; intracellular part; cytoplasm
Function: phosphomannomutase activity; intramolecular transferase activity; isomerase activity; intramolecular transferase activity, phosphotransferases; catalytic activity
Molecular function: phosphomannomutase activity
Process: metabolic process; small molecule metabolic process; alcohol metabolic process; monosaccharide metabolic process; hexose metabolic process; mannose biosynthetic process; mannose metabolic process

References:
PMID 14702039, PMID 15489334, PMID 12357336, PMID 9140401, PMID 9425221, PMID 16540464, PMID 17850744, PMID 10527672, PMID 9497260, PMID 9781039, PMID 10066032, PMID 10602363, PMID 10571956, PMID 11058895, PMID 11058896, PMID 10801058, PMID 11350185, PMID 15844218, PMID 17307006